MNXR152232: hepoxilin A3 hydrolase

Reaction: 8-hydroxy-(11S,12S)-epoxy-(5Z,9E,14Z)-eicosatrienoate (MNXM1364260) + H2O (WATER) = (8,11R,12S)-trihydroxy-(5Z,9E,14Z)-eicosatrienoate (MNXM737894)
Mass and charge balanced.
Compounds:
- 8-hydroxy-(11S,12S)-epoxy-(5Z,9E,14Z)-eicosatrienoate (MNXM1364260; chebi:132127), C20H31O4, charge -1, SMILES CCCCC/C=C\C[C@@H]1O[C@H]1/C=C/C(O)C/C=C\CCCC(=O)[O-]
- H2O (WATER; mnx:WATER), H2O, charge 0, SMILES [H]O[H]
- (8,11R,12S)-trihydroxy-(5Z,9E,14Z)-eicosatrienoate (MNXM737894; chebi:78100), C20H33O5, charge -1, SMILES CCCCC/C=C\C[C@H](O)[C@H](O)/C=C/C(O)C/C=C\CCCC(=O)[O-]
EC numbers: 3.3.2.7 (hepoxilin-epoxide hydrolase)

The same reaction in each source database:
- KEGG R07036 (hepoxilin A3 hydrolase): Hepoxilin A3 + H2O <=> Trioxilin A3
- Rhea 50896: 8-hydroxy-(11S,12S)-epoxy-(5Z,9E,14Z)-eicosatrienoate + H2O = (8,11R,12S)-trihydroxy-(5Z,9E,14Z)-eicosatrienoate
- ModelSEED rxn35582 (Hepoxilin A3 hydrolase; R07036): H2O + (5Z,9E,14Z)-(11S,12S)-11,12-Epoxy-8-hydroxyeicosa-5,9,14-trienoic acid = (5Z,9E,14Z)-(11R,12S)-8,11,12-Trihydroxyeicosa-5,9,14-trienoic acid
